Text mining of the figure suggests these Homo sapiens genes: ASAH1, ASAH2, ACER2, ACER1, ACER3, SGPP2, SGPP1, SPHK2, SPHK1, CERS6, CERS2, CERS3, CERS1, CERS4, CERS5, UGCG, SGPL1, DEGS1, ALDH3A2, SMPD2, SMPD1, SMPD3, SMPD4, SMPD5

Caption: DHS and PHS metabolic pathways. (A) Structures of PHS and its metabolites and the structural symbols of LCB metabolites are depicted. (B and C) The known DHS metabolic pathway (B), and the expected PHS metabolic pathway (C), leading to complex sphingolipids and ether- and ester-linked glycerolipids along with the involved genes are illustrated. Dashed lines represent minor metabolic routes. Pink arrows represent usually minor routes that are major routes in Aldh3a2-deficient cells. GSL, glycosphingolipid.
Paper: Phytosphingosine degradation pathway includes fatty acid α-oxidation reactions in the endoplasmic reticulum. Takuya Kitamura, et al. Proc Natl Acad Sci U S A. 2017 Mar 28;114(13):E2616-E2623. PMC5380038, Fig. S2
Pathway figure: DHS and PHS metabolic pathways
